A mathematical model


Species
- tyrosine: symbol species_0; initial 0; CHEBI:18186
- Riboflavin and CoQ 
metabolism: symbol species_1; initial 0
- 4OH-phenylpyruvate: symbol species_2; initial 0; CHEBI:15999. AKA 4-Hydroxyphenylpyruvic acid (4-HPPA)
- Trans-prenyl transferase: symbol species_3; initial 0; EC 2.5.1.-. Might be 2.5.1.90 and/or 2.5.1.91
- Decarprenyl-PP: symbol species_4; initial 0; PubChem 46173330. AKA decarprenyl pyrophosphate
- Farnesyl-PP: symbol species_5; initial 0; CHEBI:175763
- Decaprenyl-4OH-benzoate: symbol species_6; initial 0; PubChem 6454686. AKA Decaprenyl-4-hydroxybenzoate
- Mevalonate 
pathway: symbol species_7; initial 0
- 4OH-Cinnamate: symbol species_8; initial 0; PubChem 637542. AKA 4-Hydroxycinnamic acid
- 4OH-benzoate: symbol species_9; initial 0; PubChem 135. AKA 4-Hydroxybenzoic acid
- 4OH-phenyllactate: symbol species_10; initial 0; HMDB HMDB0000755. AKA 4-Hydroxyphenyllactate Hydroxyphenyllactic acid is a tyrosine metabolite. It is carcinogenic. The level of hydroxyphenyllactic acid is elevated in patients with deficiency of the enzyme p-hydroxyphenylpyruvate oxidase (EC 1.14.2.2) PMID:4720815]
- CoQ10: symbol species_11; initial 0; CHEBI:46245

Reactions
1. idbc75dd2b (catalysis): Decaprenyl-4OH-benzoate => CoQ10
2. ida3ca3fa6 (biochemical reaction): Farnesyl-PP => Decarprenyl-PP
   catalyst: Trans-prenyl transferase
   PMID 12803831
3. d9a81 (biochemical reaction): 4OH-Cinnamate => 4OH-benzoate
   PMID 12803831
4. e24d0 (catalysis): CoQ10 => Riboflavin and CoQ 
metabolism
5. id8e250093 (biochemical reaction): 4OH-benzoate + Decarprenyl-PP => Decaprenyl-4OH-benzoate
   PMID 12803831
6. a9eab (biochemical reaction): 4OH-phenylpyruvate => 4OH-phenyllactate
   PMID 12803831
7. id62cdbd26 (biochemical reaction): 4OH-phenyllactate => 4OH-Cinnamate
   PMID 12803831
8. idd869d17f (catalysis): Mevalonate 
pathway => Farnesyl-PP
9. id4c9a697a (biochemical reaction): tyrosine => 4OH-phenylpyruvate
   PMID 12803831

This is WP5274 (SBML model, repository egonw/lipidmaps-wp-curation).

Publication: PMID 31379988, PMID 12803831

Coenzyme Q (ubiquinone or CoQ) is an essential lipid in electron transport and an important antioxidant. CoQ synthesis derives from the isoprene biosynthetic pathway in human and yeast cells. There is interest in the use of CoQ10 in particular for the treatment of mitochondrial disorders and neurodegenerative diseases [PMID: 17973981].
[-:-] Miriam data (PUBMED: 12803831) for id8e250093 already exists. Ignoring...